OptFlux repository model iSR432: Arginine and Proline Metabolism
Organism: an organism that the file does not name
5 reactions.

1. amidase (AMID), EC 3.5.1.4
   4 Guanidinobutanamide C5H13N4O + H2O => 4 Guanidinobutanoate C5H11N3O2 + Ammonium  (cytosol)

2. Prolyl-tRNAsynthetase (PROTRS), EC 6.1.1.15
   ATP C10H12N5O13P3 + pro-L + TRNA(Pro) => AMP C10H12N5O7P + Diphosphate + L-Prolyl-tRNA(Pro)  (cytosol)

3. L-erythro-4-Hydroxyglutamate:2-oxoglutarateaminotransferase (EHGLAT), EC 2.6.1.1
   2-Oxoglutarate + L erythro 4 Hydroxyglutamate C5H8NO5 => 4 Hydroxy 2 oxoglutarate C5H4O6 + glu-L  (cytosol)

4. prolineoxidase(L-proline,NAD) (PRO1x), EC 1.5.1.2
   NAD+ + pro-L => 1-Pyrroline-5-carboxylate + 2 H+ + NADH  (cytosol)

5. Arginyl-tRNAsynthetase (ARGTRS), EC 6.1.1.19
   arg-L + ATP C10H12N5O13P3 + TRNA(Arg) => AMP C10H12N5O7P + L-Arginyl-tRNA(Arg) + Diphosphate  (cytosol)